Reaction: PMF (MNXM01) [side 1] + 5-dehydro-D-gluconate (MNXM963) [side 1] = PMF (MNXM01) [side 2] + 5-dehydro-D-gluconate (MNXM963) [side 2]
Mass and charge balanced. Transport between compartments.
Compounds:
- PMF (MNXM01; mnx:PMF), H, charge 1, SMILES [H+]
- 5-dehydro-D-gluconate (MNXM963; chebi:58143), C6H9O7, charge -1, SMILES O=C(CO)[C@@H](O)[C@H](O)[C@@H](O)C(=O)[O-]

The same reaction in each source database:
- BiGG: 5-Dehydro-D-gluconate [cytosol] + H+ [cytosol] = 5-Dehydro-D-gluconate [periplasm] + H+ [periplasm]
- MetaCyc: H+ [outside] + 5-dehydro-D-gluconate [outside] <=> 5-dehydro-D-gluconate [inside] + H+ [inside]
- Rhea: 5-dehydro-D-gluconate(in) + H(+)(in) = 5-dehydro-D-gluconate(out) + H(+)(out)
- ModelSEED: H+ [outside] + 5-Dehydrogluconate [outside] = H+ [inside] + 5-Dehydrogluconate [inside]

Names: 5-Dehydro-D-gluconate transport via proton symport, reversible (periplasm); 5-ketogluconate:proton symport; TRANS-RXN0-228.cp; 5-Dehydro-D-gluconate transport via proton symport, reversible

Source identifiers: BiGG 5DGLCNt2rpp, MetaCyc TRANS-RXN0-228, Rhea 28819, ModelSEED rxn08011
MetaNetX MNXR95066
